MNXR194877: reaction in the MetaNetX namespace

Reaction: O-Phosphocholine-Rab1b-GDP (MNXM1137244) + H2O (WATER) = Rab1b-GDP (MNXM1137245) + phosphocholine (MNXM229)
Not balanced or not checked.
Compounds:
- O-Phosphocholine-Rab1b-GDP (MNXM1137244; sabiorkM:31566)
- H2O (WATER; mnx:WATER), H2O, charge 0, SMILES [H]O[H]
- Rab1b-GDP (MNXM1137245; sabiorkM:31567)
- phosphocholine (MNXM229; chebi:295975), C5H13NO4P, charge -1, SMILES C[N+](C)(C)CCOP(=O)([O-])[O-]
EC numbers: 3.1.3

The same reaction in each source database:
- SABIO-RK 15435: H2O + O-Phosphocholine-Rab1b-GDP = Choline phosphate + Rab1b-GDP
